A drug

## Properties
- Formula: C13H17N5O2
- Exact mass: 275.1382
- Mol weight: 275.31

## Efficacy
- Anti-inflammatory, Antiviral, Phosphodiesterase IV inhibitor

## Targets
- PDE4

## Pathways of the targets
- cAMP signaling pathway (hsa04024)

## Class
- Respiratory system agent
- DG01616  Xanthine derivative

Name of this drug: Cipamfylline (USAN/INN)
KEGG drug D03516

## Classification
- Drug groups > Respiratory system agent > DG01616  Xanthine derivative
- Target-based classification of drugs > Enzymes > Hydrolases (EC3) > Phosphodiesterases > PDE4

## Cross-references
- CAS: 132210-43-6
- PubChem: 17397650
- ChEBI: 177777
- LigandBox: D03516
- J-GLOBAL: J596.927A
